LPS lipid A biosynthesis in Stutzerimonas stutzeri (strain A1501) (Pseudomonas stutzeri)

Class: Bacterial outer membrane biogenesis

Member: Bifunctional protein GlmU, gene glmU (PST_4189), UniProt A4VS60, EC 2.7.7.23, 2.3.1.157
  alpha-D-glucosamine 1-phosphate + acetyl-CoA = N-acetyl-alpha-D-glucosamine 1-phosphate + CoA + H(+) [RHEA:13725]
  N-acetyl-alpha-D-glucosamine 1-phosphate + UTP + H(+) = UDP-N-acetyl-alpha-D-glucosamine + diphosphate [RHEA:13509]
  Cofactors: Mg(2+)
  Location: Cytoplasm
  Evidence for the pathway: by sequence model
